RNA polymerase II-associated protein 1 (PAF1, YBR279W, UniProt P38351); also called Protein PAF1

Organism: Saccharomyces cerevisiae S288C
General function: transcription from RNA polymerase I promoter
Specific function: The PAF1 complex is a multifunctional complex. Involved in transcription initiation via genetic interactions with TATA-binding proteins. Involved in elongation. It regulates 3'-end formation of snR47 by modulating the recruitment or stable association of NRD1 and NAB3 with RNA polymerase II. Also has a role in transcription-coupled histone modification. Required for activation of the RAD6/UBC2-BRE1 ubiquitin ligase complex, which ubiquitinates histone H2B to form H2BK123ub1. Also required for the methylation of histone H3 by the COMPASS complex to form H3K4me, by SET2 to form H3K36me, and by DOT1 to form H3K79me. RNA polymerase II associated protein important for transcription of a subset of genes. Required for both positive and negative regulation. Negatively regulates MAK16 expression. Also required for efficient CLN2 transcription in late G1 and may be involved in transcription of galactose-inducible genes.

Pathways
Stress-activated signalling pathways: cell wall stress test 1 (PW007861)

Gene Ontology
Function: transcription elongation from RNA polymerase II promoter; nucleus; negative regulation of DNA recombination; transcription from RNA polymerase I promoter; RNA polymerase II core binding; positive regulation of histone H3-K36 trimethylation; negative regulation of transcription from RNA polymerase II promoter; positive regulation of phosphorylation of RNA polymerase II C-terminal domain serine 2 residues; positive regulation of transcription elongation from RNA polymerase I promoter; chromatin binding; regulation of chromatin silencing at telomere; positive regulation of transcription elongation from RNA polymerase II promoter; regulation of histone H2B conserved C-terminal lysine ubiquitination; Cdc73/Paf1 complex; regulation of histone H2B ubiquitination; transcriptionally active chromatin; regulation of histone H3-K4 methylation; RNA polymerase II C-terminal domain phosphoserine binding; regulation of phosphorylation of RNA polymerase II C-terminal domain serine 2 residues; transcription factor activity, RNA polymerase II core promoter sequence-specific; regulation of transcription from RNA polymerase II promoter; transcription factor activity, RNA polymerase II transcription factor binding; regulation of transcription involved in G1/S transition of mitotic cell cycle; transcription factor activity, TFIIF-class transcription factor binding; regulation of transcription-coupled nucleotide-excision repair; chromatin silencing at rDNA; rRNA processing; DNA-templated transcription, termination; snoRNA 3'-end processing; global genome nucleotide-excision repair; snoRNA transcription from an RNA polymerase II promoter; histone modification; transcription elongation from RNA polymerase I promoter; mRNA 3'-end processing